MNXR114341: L-alanine:(5-formylfuran-3-yl)methyl-phosphate aminotransferase

Reaction: L-alanine (MNXM1105732) + 4-(hydroxymethyl)-2-furancarboxaldehyde phosphate (MNXM9823) = pyruvate (MNXM23) + [5-(aminomethyl)-3-furyl]methyl phosphate (MNXM9857)
Mass and charge balanced.
Compounds:
- L-alanine (MNXM1105732; chebi:57972), C3H7NO2, charge 0, SMILES C[C@H]([NH3+])C(=O)[O-]
- 4-(hydroxymethyl)-2-furancarboxaldehyde phosphate (MNXM9823; chebi:83407), C6H5O6P, charge -2, SMILES O=CC1=CC(COP(=O)([O-])[O-])=CO1
- pyruvate (MNXM23; chebi:15361), C3H3O3, charge -1, SMILES CC(=O)C(=O)[O-]
- [5-(aminomethyl)-3-furyl]methyl phosphate (MNXM9857; chebi:83431), C6H9NO5P, charge -1, SMILES [NH3+]CC1=CC(COP(=O)([O-])[O-])=CO1
EC numbers: 2.6.1.108 ((5-formylfuran-3-yl)methyl phosphate transaminase)

The same reaction in each source database:
- KEGG R11038 (L-alanine:(5-formylfuran-3-yl)methyl-phosphate aminotransferase): (5-Formylfuran-3-yl)methyl phosphate + L-Alanine <=> [5-(Aminomethyl)furan-3-yl]methyl phosphate + Pyruvate
- MetaCyc RXN-8119: (5-formylfuran-3-yl)methyl phosphate + L-alanine => [5-(aminomethyl)furan-3-yl]methyl phosphate + pyruvate
- Rhea 43564: 4-(hydroxymethyl)-2-furancarboxaldehyde phosphate + L-alanine = [5-(aminomethyl)-3-furyl]methyl phosphate + pyruvate
- ModelSEED rxn47122: L-Alanine + 2-furaldehyde phosphate = Pyruvate + 2-methylamine-furan phosphate
